Reaction class: S1a-S4a:*+*-C1b+O3c:C8y-C8y
KEGG reaction class RC03328 (atom-type changes at the reaction centre, the different atoms and the matched atoms)

[Substrate-product pairs]
  Ergothioneine / S-(Hercyn-2-yl)-L-cysteine S-oxide

[Reactions]
  S-(Hercyn-2-yl)-L-cysteine S-oxide + Reduced acceptor <=> Ergothioneine + Pyruvate + Ammonia + Acceptor (R11023)

[Pathways]
  Histidine metabolism (rn00340)
  Metabolic pathways (rn01100)

[Orthologs]
  hercynylcysteine S-oxide lyase [EC:4.4.1.36] (K18913)
  hercynylcysteine S-oxide lyase [EC:4.4.1.36] (K20247)
